GMP biosynthesis in Nitrosomonas europaea (strain ATCC 19718 / CIP 103999 / KCTC 2705 / NBRC 14298)

Class: Purine metabolism

Sub-pathway: GMP from XMP (L-Gln route)
Step 1 of 1: GMP synthase [glutamine-hydrolyzing], gene guaA (NE0094), UniProt Q82XZ6, EC 6.3.5.2
  XMP + L-glutamine + ATP + H2O = GMP + L-glutamate + AMP + diphosphate + 2 H(+) [RHEA:11680]
  Evidence for the pathway: by sequence model
